# afamelanotide
Type: peptide, approved drug

Targets:
MC1 receptor [MC1R] (agonist, full agonist; pIC50 10.0; human; PMID 12007532, 3286233)
MC3 receptor [MC3R] (agonist, full agonist; pKi 8.9; human; PMID 10493100)
MC4 receptor [MC4R] (agonist, full agonist; pKi 8.5-8.8; human; PMID 10493100, 11101306, 6777774)
MC5 receptor [MC5R] (agonist, full agonist; pIC50 9.0; human; PMID 12007532)